4-nitrophenol
Cambarellus montezumae, Comparative Toxicogenomics Database, MeSH C024836

4-nitrophenol results in increased activity of protein:
- ACHE (PMID 9352214)
